EC 1.1.1.1: alcohol dehydrogenase (BRENDA) (part 8 of 39)

Substrates and products (continued):
- acetophenone + NADH + H+ -> (R)-1-phenylethanol + NAD+ (6% of the activity with phenyl trifluoromethyl ketone, in the reverse reaction 87% of the activity with 2-propanol; product: 99% enantiomeric excess); Leifsonia sp. [Inoue 2005]
- acetophenone + NADH + H+ -> 1-phenylethanol + NAD+; Sulfolobus acidocaldarius, Sulfolobus acidocaldarius DSM 639, Acetobacter aceti, Gluconacetobacter diazotrophicus, Komagataeibacter medellinensis, Acetobacter senegalensis, Komagataeibacter xylinus, Komagataeibacter medellinensis NBRC 3288 [Pennacchio 2013a, Shah 2018]
- acetophenone + NADH + H+ -> 1-phenylethanol + NAD+ (1.8fold higher activity compared to activity with N-benzyl-3-pyrrolidinone); Devosia riboflavina [Kizaki 2008]
- acetophenone + NADH + H+ -> 1-phenylethanol + NAD+ (40% of the activity with N-benzyl-3-pyrrolidinone); Magnusiomyces capitatus [Yamada-Onodera 2007]
- acetophenone + NADH + H+ <=> (S)-(-)-1-phenylethanol + NAD+ (more than 99% enantiomeric excess); Thermus thermophilus [Pennacchio 2008]
- acetophenone + NADH + H+ <=> (S)-1-phenylethanol + NAD+ (product: 99% enantiomeric excess); Thermus thermophilus [Pennacchio 2008]
- acetophenone + NADH + H+ <=> 1-phenylethanol + NAD+; [Candida] maris, [Candida] maris IFO10003, Rhodococcus ruber, Rhodococcus ruber 219, Rhodococcus ruber DSM 44514 [Kawano 2011, Giersberg 2012]
- acetophenone + NADH -> (R)-alpha-phenyl ethanol + NAD+ (the enzyme exhibits high stereoselectivity in the desymmetrization of the prochiral ketone acetophenone, producing optically pure (R)-alpha-phenyl ethanol at high conversion); Pseudomonas fluorescens [Hildebrandt 2002]
- acetophenone + NADPH + H+ -> 1-phenylethanol + NADP+ (5.1% of the activity with 2-hydroxyacetophenone and NADPH); Candida parapsilosis [Nie 2007]
- acetylacetone + 2 NADH + 2 H+ <=> 2,4-pentanediol + 2 NAD+; [Candida] maris [Kawano 2011]
- acetylacetone + NADH + H+ -> ? (63% of the activity with N-benzyl-3-pyrrolidinone); Magnusiomyces capitatus [Yamada-Onodera 2007]
- acetylacetone + NADH + H+ <=> 4-hydroxypentan-2-one + NAD+ (1% activity compared to cyclohexanone; product: 1% activity compared to cyclohexanone); Thermus sp. [Hoellrigl 2008]
- acetylpyrazine + NADH + H+ <=> (R)-1-(pyrazyl)ethanol + NAD+; [Candida] maris [Kawano 2011]
- alcohol + NAD+ <=> aldehyde or ketone + NADH (medium chain sec-alcohols or (omega-1)-ketones, no activity with primary alcohols or aldehydes); Rhodococcus ruber, Rhodococcus ruber DSM 44541 [Kosjek 2004]
- all-trans retinal + NADH + H+ -> all-trans retinol + NAD+ (26.8% of the activity with butan-1-ol); Kangiella koreensis [Hong 2015]
- all-trans-retinal + NADH + H+ -> all-trans-retinol + NAD+; Equus caballus [Pocker 1996]
- all-trans-retinol + NAD+ -> all-trans-retinal + NADH; Mesocricetus auratus, Homo sapiens, Equus caballus, Mus musculus [Keung 1988, Kedishvili 1995, Pocker 1996, Keung 1996, Martras 2004b]
- all-trans-retinol + NAD+ <=> all-trans-retinal + NADH; Homo sapiens [Martras 2004a, Chou 2002]
- allyl alcohol + NAD+ -> acrolein + NADH; Mus musculus, Equus caballus [Fontaine 2002]
- allyl alcohol + NAD+ -> prop-2-en-1-al + NADH; Vicia faba, Zymomonas mobilis, Zea mays, Euglena longa, Meyerozyma guilliermondii [Leblova 1989, Wills 1981, Kinoshita 1985, Lai 1982, Morosoli 1974, Indrati 1992, Osterman 1993]
- allyl alcohol + NAD+ -> prop-2-en-1-al + NADH (no activity); Saccharomyces cerevisiae [Drewke 1988]
- allyl alcohol + NAD+ <=> acrolein + NADH; Saccharomyces cerevisiae [Leskovac 2002]
- allylalcohol + NAD+ -> prop-2-enal + NADH + H+; Flavobacterium frigidimaris [Kazuoka 2007]
- alpha-ethyl benzoylformate + NADH + H+ <=> ethyl (R)-(-)-mandelate + NAD+ (product: 95% enantiomeric excess); Thermus thermophilus [Pennacchio 2008]
- alpha-methyl benzoylformate + NADH + H+ <=> methyl (R)-mandelate + NAD+ (product: 92% enantiomeric excess); Thermus thermophilus [Pennacchio 2008]
- alpha-tetralone + NADH + H+ -> (S)-alpha-tetralol + NAD+ (more than 99% enantiomeric excess); Thermus thermophilus [Pennacchio 2008]
- alpha-tetralone + NADH + H+ <=> (S)-alpha-tetralol + NAD+ (product: 99% enantiomeric excess); Thermus thermophilus [Pennacchio 2008]
- alpha-tetralone + NADH + H+ <=> alpha-tetralol + NAD+; Thermus thermophilus [Pennacchio 2008]
- anisaldehyde + NADH + H+ -> anisic alcohol + NAD+; Saccharolobus solfataricus [Rella 1987, Ammendola 1992, Trincone 1990]
- benzacetaldehyde + NADPH + H+ => benzol + NADP+ (low activity, reaction of EC 1.1.1.2); Saccharomyces cerevisiae [Ouyang 2021]
- benzaldehyde + NADH + H+ -> benzyl alcohol + NAD+; Saccharolobus solfataricus, Saccharolobus solfataricus Gtheta [Cannio 1999]
- benzaldehyde + NADH + H+ -> benzyl alcohol + NAD+ (1.2% of the activity with acetaldehyde); Cucumis melo [Manriquez 2006]
- benzaldehyde + NADH + H+ -> benzyl alcohol + NAD+ (14% of the activity with 2,2,2-trifluoroacetophenone); Thermus thermophilus, Thermus thermophilus HB27 / ATCC BAA-163 / DSM 7039 [Pennacchio 2008]
- benzaldehyde + NADH + H+ -> benzyl alcohol + NAD+ (21% of activity with N-benzyl-3-pyrrolidinone); Devosia riboflavina [Kizaki 2008]
- benzaldehyde + NADH + H+ -> benzyl alcohol + NAD+ (74% of the activity with N-benzyl-3-pyrrolidinone); Magnusiomyces capitatus [Yamada-Onodera 2007]
- benzaldehyde + NADH + H+ <=> benzyl alcohol + NAD+; [Candida] maris, [Candida] maris IFO10003 [Kawano 2011]
- benzaldehyde + NADH + H+ <=> benzyl alcohol + NAD+ (3% activity compared to benzyl alcohol); Pseudomonas putida [Tasaki 2006]
- benzaldehyde + NADH + H+ <=> benzyl alcohol + NAD+ (product: 93% of the activity with butan-2-ol); Geobacillus stearothermophilus [Guagliardi 1996]
- benzaldehyde + NADH -> benzyl alcohol + NAD+; Sulfurisphaera tokodaii, Carboxydothermus hydrogenoformans, Carboxydothermus hydrogenoformans Z-2901 / DSM 6008 [Yanai 2009, Zhou 2013]
- benzaldehyde + NADH <=> benzyl alcohol + NAD+ (reduced by isoenzyme A2 and C2, no activity with isoenzyme B2); Mus musculus [Algar 1983]
- benzaldehyde + NADPH + H+ <=> benzyl alcohol + NADP+ (107% of the activity with (2E)-but-2-enal, yield 99% after 12 h); Yokenella sp. [Ying 2014]
- benzil + NADH + H+ -> (R)-benzoin + NAD+ (62% of the activity compared to 1-phenyl-1,2-propanedione. The enzyme catalyses the asymmetric reduction of benzil to (R)-benzoin with both excellent conversion (98%) and optical purity (98%) by way of an efficient in situ NADH-recycling system involving a second thermophilic ADH); Sulfolobus acidocaldarius [Pennacchio 2013a]
- benzoin + NADH + H+ -> 1,2-diphenylethane-1,2-diol (13% of activity with N-benzyl-3-pyrrolidinone); Devosia riboflavina [Kizaki 2008]
- benzoylformic acid + NADPH + H+ -> mandelate + NADP+ (2.4% of the activity with 2-hydroxyacetophenone and NADPH); Candida parapsilosis [Nie 2007]
- benzyl alcohol + acycloNAD+ -> benzaldehyde + acycloNADH + H+ (acycloNAD+ i.e. NAD+-analogue, where the nicotinamide ribosyl moiety has been replaced by the nicotinamide (2-hydroxyethoxy)methyl moiety); Equus caballus [Malver 2014]
- benzyl alcohol + NAD+ -> benzaldehyde + NADH; Homo sapiens, Equus caballus, Mesocricetus auratus, Coturnix coturnix, Saccharolobus solfataricus, Fragaria x ananassa [Wagner 1983, Ditlow 1984, Wagner 1984, Ryzewski 1977, Keung 1988, Nussrallah 1989, Rella 1987, Ammendola 1992, Yin 1990, Koutsompogeras 2006]
- benzyl alcohol + NAD+ -> benzaldehyde + NADH (no activity); Zea mays [Lai 1982]
- benzyl alcohol + NAD+ -> benzaldehyde + NADH (oxidation with isoenzyme ADH-1 and ADH-3, no activity with isoenzyme ADH-2); Rattus norvegicus [Julia 1987]
- benzyl alcohol + NAD+ -> benzaldehyde + NADH (oxidized by isoenzyme A2 and C2 no activity with isoenzyme B2); Mus musculus [Algar 1983]
- benzyl alcohol + NAD+ -> benzaldehyde + NADH + H+; Methylorubrum extorquens, Saccharolobus solfataricus, Sulfolobus sp., Sulfolobus sp. RC3, Homo sapiens, Thermoanaerobacter brockii, Saccharomyces cerevisiae, Equus caballus, Geobacillus stearothermophilus, Moraxella sp., Moraxella sp. TAE123 [Koutsompogeras 2006, Cannio 1996, Ammendola 1995, Jelski 2008a, Barzegar 2009, Meadows 2014, Nagel 2013]
- benzyl alcohol + NAD+ -> benzaldehyde + NADH + H+ (199% of the activity with 2-phenylethanol); Brevibacterium sp. [Hirano 2005]
- benzyl alcohol + NAD+ -> benzaldehyde + NADH + H+ (i.e. phenylmethanol); Aeropyrum pernix [Hirakawa 2004]
- benzyl alcohol + NAD+ <=> benzaldehyde + NADH; Mus musculus [Stroemberg 2004]
- benzyl alcohol + NAD+ <=> benzaldehyde + NADH + H+; Saccharolobus solfataricus, Saccharolobus solfataricus DSM 1617, Saccharomyces cerevisiae, Saccharomyces pastorianus, Saccharomyces pastorianus Y379-50 [Raia 1996, Giordano 1999, Pal 2009, Pennacchio 2009]
- benzyl alcohol + NAD+ <=> benzaldehyde + NADH + H+ (100% activity); Pseudomonas putida [Tasaki 2006]
- benzyl alcohol + NAD+ <=> benzaldehyde + NADH + H+ (47% activity compared to cyclohexanol; product: 154% activity compared to cyclohexanone); Thermus sp. [Hoellrigl 2008]
- benzyl alcohol + NAD+ <=> benzaldehyde + NADH + H+ (product: 178% activity compared to cyclohexanone); Thermus sp. [Hoellrigl 2008]
- benzyl alcohol + NAD+ <=> benzaldehyde + NADH + H+ (product: 33% of the activity with butan-2-ol); Geobacillus stearothermophilus [Guagliardi 1996]
- benzyl alcohol + NADP+ <=> benzaldehyde + NADPH + H+; Yokenella sp. [Ying 2014]
- benzylacetone + NADH + H+ -> 4-phenylbutan-2-ol + NAD+ (activity is 1.3fold higher than with N-benzyl-3-pyrrolidinone); Magnusiomyces capitatus [Yamada-Onodera 2007]
- benzylacetone + NADH + H+ <=> 4-phenylbutan-2-ol + NAD+; [Candida] maris [Kawano 2011]
- benzylalcohol + NAD+ -> benzaldehyde + NADH + H+; Saccharolobus solfataricus, Saccharolobus solfataricus P2 [Chong 2007]
- benzylalcohol + NAD+ <=> benzaldehyde + NADH + H+; Saccharolobus solfataricus [Raia 2001]
- benzylalcohol + NAD+ <=> benzaldehyde + NADH + H+ (weak activity); Flavobacterium frigidimaris [Kazuoka 2007]
- benzyloxycarbonyl-3-pyrrolidinone + NADH + H+ -> (S)-benzyloxycarbonyl-3-pyrrolidinol + NAD+ (production with 99.6% enantiomeric excess); Devosia riboflavina [Kizaki 2008]
- butan-1-ol + acycloNAD+ -> butanal + acycloNADH + H+ (acycloNAD+ i.e. NAD+-analogue, where the nicotinamide ribosyl moiety has been replaced by the nicotinamide (2-hydroxyethoxy)methyl moiety); Equus caballus [Malver 2014]
- butan-1-ol + NAD+ -> butanal + NADH + H+; Kangiella koreensis [Hong 2015]
- butan-1-ol + NAD+ -> butanal + NADH + H+ (90.7% of the activity with ethanol); Arabidopsis thaliana [Cheng 2013]
- butan-1-ol + NAD+ <=> butanal + NADH + H+; Geobacillus thermodenitrificans [Liu 2009]
- butan-1-ol + NAD+ <=> butanal + NADH + H+ (best substrate); Mycobacterium sp. [Takeda 2014]
- butan-2,3-diol + NAD+ -> acetoin + NADH + H+; Pyrococcus furiosus [Machielsen 2006]
- butan-2-ol + NAD+ -> butan-2-one + NADH; Homo sapiens, Mesocricetus auratus, Oncorhynchus mykiss, Scaptodrosophila lebanonensis, Drosophila melanogaster, Drosophila virilis, Drosophila simulans, Saccharolobus solfataricus, Euglena longa, Sporotrichum pulverulentum, Meyerozyma guilliermondii, Equus caballus [Burnell 1989, Keung 1988, Kedishvili 1995, Bauermeister 1978, Winberg 1986, Juan 1981, Rella 1987, Morosoli 1974, Rudge 1986, Indrati 1992, Weinhold 1995, Keung 1996]
- butan-2-ol + NAD+ -> butan-2-one + NADH ((R)-2-butanol and (S)-2-butanol); Equus caballus [Adolph 1991]
- butan-2-ol + NAD+ -> butan-2-one + NADH (no activity); Zea mays [Osterman 1993]
- butan-2-ol + NAD+ -> butan-2-one + NADH (weak activity); Zea mays [Lai 1982]
- butan-2-ol + NAD+ -> butanone + NADH + H+ (product: 83% of the activity with butan-2-ol); Geobacillus stearothermophilus [Guagliardi 1996]
- butan-2-one + NADH <=> butan-2-ol + NAD+; Equus caballus, Saccharolobus solfataricus [Adolph 1991, Rella 1987]
- butanal + NADH + H+ <=> butan-1-ol + NAD+; Mycobacterium sp. [Takeda 2014]
- butanal + NADH -> n-butanol + NAD+; Saccharomyces cerevisiae, Saccharomyces cerevisiae BY47420 [Wang 2017]
- butanal + NADH => 1-butanol + NAD+ + H+ (% of the activity with phenyl trifluoromethyl ketone); Leifsonia sp. [Inoue 2005]
- butanol + NAD+ -> 1-butanal + NADH + H+ (about 15% of the activity with ethanol or 1-propanol); Haloferax volcanii [Timpson 2012]
- butanol + NAD+ -> butanal + NADH; Crocus sativus [Hadizadeh 2004]
- butanol + NAD+ -> butyraldehyde + NADH; Homo sapiens, Equus caballus, Oryctolagus cuniculus, Mesocricetus auratus, Oncorhynchus mykiss, Coturnix coturnix, Scaptodrosophila lebanonensis, Drosophila melanogaster, Drosophila virilis, Drosophila simulans, Saccharolobus solfataricus, Zea mays, Triticum turgidum, Triticum monococcum, Euglena longa, Meyerozyma guilliermondii, Saccharomyces cerevisiae, Alligator mississippiensis [Wagner 1984, Bosron 1977, Burnell 1989, Ryzewski 1977, Hoshino 1985, Keung 1988, Kedishvili 1995, Bauermeister 1978, Nussrallah 1989, Winberg 1986, Juan 1981, Rella 1987, Lai 1982, Langston 1980, Langston 1979, Morosoli 1974, Indrati 1992, Dickinson 1973, Keung 1996, Yin 1990, Osterman 1993, Persson 1993]
- butanol + NAD+ -> butyraldehyde + NADH (activity with ADH I, no activity with ADH II); Zymomonas mobilis [Kinoshita 1985]
- butanol + NAD+ -> butyraldehyde + NADH (oxidized by enzyme form ADH-I, no activity with enzyme form ADH-II); Zymomonas mobilis [Wills 1981]
- butanol + NAD+ -> butyraldehyde + NADH (pH 10.0: oxidized by ADH-1 and ADH-3, no activity with isoenzyme ADH-2); Rattus norvegicus [Julia 1987]
- butanol + NAD+ -> butyraldehyde + NADH (weak); Saccharomyces cerevisiae [Drewke 1988]
- butanol + NAD+ -> butyraldehyde + NADH + H+ (immobilized HLAD shows about 95% reaction rate and free HLAD shows about 90% reaction rate with butanol compared to ethanol at pH 8.8 and 30°C); Equus caballus [Cea 2009]
- butanol + NAD+ -> n-butanal + NADH; Equus caballus [LeBrun 2004]
- butanol + NAD+ <=> butyraldehyde + NADH + H+; Saimiri sciureus [Dafeldecker 1981a]
- butanol + NAD+ <=> butyraldehyde + NADH + H+ (product: 359% activity compared to cyclohexanone); Thermus sp. [Hoellrigl 2008]
- butyraldehyde + NAD+ <=> n-butanol + NADH + H+; Geobacillus stearothermophilus [Kirmair 2015]
- butyraldehyde + NADH + H+ -> butanol + NAD+ (56% of the activity with acetaldehyde); Cucumis melo [Manriquez 2006]
- butyraldehyde + NADH + H+ -> n-butanol + NAD+; Saccharolobus solfataricus, Saccharolobus solfataricus Gtheta [Cannio 1999]
- butyraldehyde + NADH + H+ <=> n-butanol + NAD+ (best substrate for isozyme ADH II); Acetobacter pasteurianus, Acetobacter pasteurianus SKU1108 [Chinnawirotpisan 2003]
- butyraldehyde + NADH <=> n-butanol + NAD+; Equus caballus, Megalodesulfovibrio gigas [Ryzewski 1977, Hensgens 1993]
- butyraldehyde + NADH <=> n-butanol + NAD+ (activity with enzyme form ADH I, no activity with enzyme form ADH II); Zymomonas mobilis [Kinoshita 1985]
- butyraldehyde + NADPH + H+ -> butanol + NADP+ (22% of the activity with NADH); Cucumis melo [Manriquez 2006]
- capronaldehyde + NADH <=> 1-hexanol + NAD+ (best substrate); Rhodococcus ruber, Rhodococcus ruber 219, Rhodococcus ruber DSM 44514 [Giersberg 2012]
- chloroacetone + NADH + H+ -> 1-chloropropan-2-ol + NAD+ (238% of the activity with phenyl trifluoromethyl ketone); Leifsonia sp. [Inoue 2005]
- chloroacetone + NADH + H+ -> 1-chloropropan-2-ol + NAD+ (41.7fold higher activity compared to activity with N-benzyl-3-pyrrolidinone); Devosia riboflavina [Kizaki 2008]
- chloroacetone + NADH + H+ <=> 1-chloro-2-propanol + NAD+; [Candida] maris [Kawano 2011]
- choline + NAD+ -> ? + NADH + H+ (3% activity compared to benzyl alcohol); Pseudomonas putida [Tasaki 2006]

References:
[Leblova 1989] Leblova, S.; El Ahmad, M. Characterization of alcohol dehydrogenase isolated from germinating bean (Vicia faba) seeds (1989), Collect. Czech. Chem. Commun., 54, 2519-2527.
[Wagner 1983] Wagner, F.W.; Burger, A.R.; Vallee, B.L. Kinetic properties of human liver alcohol dehydrogenase: oxidation of alcohols by class I isoenzymes (1983), Biochemistry, 22, 1857-1863.
[Ditlow 1984] Ditlow, C.C.; Holmquist, B.; Morelock, M.M.; Vallee, B.L. Physical and enzymatic properties of a class II alcohol dehydrogenase isozyme of human liver: pi-ADH (1984), Biochemistry, 23, 6363-6368.
[Wagner 1984] Wagner, F.W.; Pares, X.; Holmquist, B.; Vallee, B.L. Physical and enzymatic properties of a class III isozyme of human liver alcohol dehydrogenase: chi-ADH (1984), Biochemistry, 23, 2193-2199.
[Bosron 1977] Bosron, W.F.; Li, T.K. Isolation and characterization of an anodic form of human liver alcohol dehydrogenase (1977), Biochem. Biophys. Res. Commun., 74, 85-91.
[Burnell 1989] Burnell, J.C.; Li, T.K.; Bosron, W.F. Purification and steady-state kinetic characterization of human liver beta 3 beta 3 alcohol dehydrogenase (1989), Biochemistry, 28, 6810-6815.
[Dafeldecker 1981a] Dafeldecker, W.P.; Pares, X.; Vallee, B.L.; Bosron, W.F.; Li, T.K. Simian liver alcohol dehydrogenase: isolation and characterization of isoenzymes from Saimiri sciureus (1981), Biochemistry, 20, 856-861.
[Adolph 1991] Adolph, H.W.; Maurer, P.; Schneider-Bernloehr, H.; Sartorius, C.; Zeppezauer, M. Substrate specificity and stereoselectivity of horse liver alcohol dehydrogenase. Kinetic evaluation of binding and activation parameters controlling the catalytic cycles of unbranched, acyclic secondary alcohols and ketones as substrates of the native and active-site-specific Co(II)-substituted enzyme (1991), Eur. J. Biochem., 201, 615-625.
[Ryzewski 1977] Ryzewski, C.N.; Pietruszko, R. Horse liver alcohol dehydrogenase SS: purification and characterization of the homogenous isoenzyme (1977), Arch. Biochem. Biophys., 183, 73-82.
[Hoshino 1985] Hoshino, T.; Ishigura, I.; Ohta, Y. Rabbit liver alcohol dehydrogenase: purification and properties (1985), J. Biochem., 97, 1163-1172.
[Keung 1988] Keung, W.M. A genuine organ specific alcohol dehydrogenase from hamster testes: isolation, characterization and developmental changes (1988), Biochem. Biophys. Res. Commun., 156, 38-45.
[Algar 1983] Algar, E.M.; Seeley, T.L.; Holmes, R.S. Purification and molecular properties of mouse alcohol dehydrogenase isozymes (1983), Eur. J. Biochem., 137, 139-147.
[Julia 1987] Julia, P.; Farres, J.; Pares, X. Characterization of three isoenzymes of rat alcohol dehydrogenase. Tissue distribution and physical and enzymatic properties (1987), Eur. J. Biochem., 162, 179-189.
[Kedishvili 1995] Kedishvili, N.Y.; Bosron, W.F.; Stone, C.L.; Hurley, T.D.; Peggs, C.F.; Thomasson, H.R.; Popov, K.M.; Carr, L.G.; Edenberg, H.J.; Li, T.K. Expression and kinetic characterization of recombinant human stomach alcohol dehydrogenase. Active-site amino acid sequence explains substrate specificity copared with liver isozymes (1995), J. Biol. Chem., 270, 3625-3630.
[Bauermeister 1978] Bauermeister, A.; Sargent, J. Purification and properties of an alcohol dehydrogenase from the liver and intestinal caecum of rainbow trout (Salmo gairdnerii) (1978), Biochem. Soc. Trans., 6, 222-224.
[Nussrallah 1989] Nussrallah, B.A.; Dam, R.; Wagner, F.W. Characterization of Coturnix quail liver alcohol dehydrogenase enzymes (1989), Biochemistry, 28, 6245-6251.
[Winberg 1986] Winberg, J.O.; Hovik, R.; McKinley-McKee, J.S.; Juan, E.; Gonzalez-Duarte, R. Biochemical properties of alcohol dehydrogenase from Drosophila lebanonensis (1986), Biochem. J., 235, 481-490.
[Juan 1981] Juan, E.; Gonzalez-Duarte, R. Determination of some biochemical and structural features of alcohol dehydrogenases from Drosophila simulans and Drosophila virilis. Comparison of their properties with the Drosophila melanogaster Adhs enzyme (1981), Biochem. J., 195, 61-69.
[Rella 1987] Rella, R.; Raia, C.A.; Pensa, M.; Pisani, F.M.; Gambacorta, A.; de Rosa, M.; Rossi, M. A novel archaebacterial NAD+-dependent alcohol dehydrogenase. Purification and properties (1987), Eur. J. Biochem., 167, 475-479.
[Wills 1981] Wills, C.; Kratofil, P.; Londo, D.; Martin, T. Characterization of the two alcohol dehydrogenases of Zymomonas mobilis (1981), Arch. Biochem. Biophys., 210, 775-785.
[Kinoshita 1985] Kinoshita, S.; Kakizono, T.; Kadota, K.; Das, K.; Taguchi, H. Purification of two alcohol dehydrogenases from Zymomonas mobilis and their properties (1985), Appl. Microbiol. Biotechnol., 22, 249-254.
[Ammendola 1992] Ammendola, S.; Raia, C.A.; Caruso, C.; Camardella, L.; D'Auria, S.; De Rosa, M.; Rossi, M. Thermostable NAD(+)-dependent alcohol dehydrogenase from Sulfolobus solfataricus: gene and protein sequence determination and relationship to other alcohol dehydrogenases (1992), Biochemistry, 31, 12514-12523.
[Lai 1982] Lai, Y.K.; Chandlee, J.M.; Scandalios, J.G. Purification and characterization of three non-allelic alcohol dehydrogenase isoenzymes in maize (1982), Biochim. Biophys. Acta, 706, 9-18.
[Langston 1980] Langston, P.J.; Pace, C.N.; Hart, G.E. Wheat alcohol dehydrogenase iszymes. Purification, characterization, and gene expression (1980), Plant Physiol., 65, 518-522.
[Langston 1979] Langston, P.J.; Hart, G.E.; Pace, C.N. Purification and partial characterization of alcohol dehydrogenase from wheat (1979), Arch. Biochem. Biophys., 196, 611-618.
[Morosoli 1974] Morosoli, R.; Begin-Heick, N. The partial purification and characterization of cytosol alcohol dehydrogenase from Astasia (1974), Biochem. J., 141, 469-475.
[Rudge 1986] Rudge, J.; Bickerstaff, G.F. Purification and properties of an alcohol dehydrogenase from Sporotrichum pulverulentum (1986), Enzyme Microb. Technol., 8, 120-124.
[Indrati 1992] Indrati, R.; Ohita, Y. Purification and properties of alcohol dehydrogenase from a mutant strain of Candida guilliermondii (1992), Can. J. Microbiol., 38, 953-957.
[Drewke 1988] Drewke, C.; Ciriacy, M. Overexpression, purification and properties of alcohol dehydrogenase IV from Saccharomyces cerevisiae (1988), Biochim. Biophys. Acta, 950, 54-60.
[Dickinson 1973] Dickinson, F.M.; Monger, G.P. A study of the kinetics and mechanism of yeast alcohol dehydrogenase with a variety of substrates (1973), Biochem. J., 131, 261-270.
[Weinhold 1995] Weinhold, E.G.; Benner, S.A. Engineering yeast alcohol dehydrogenase. Replacing Trp54 by Leu broadens substrate specificity (1995), Protein Eng., 8, 457-461.
[Pocker 1996] Pocker, Y.; Li, H. Mechanistic enzymology of liver alcohol dehydrogenase. Kinetic and stereochemical characterization of retinal oxidation and reduction (1996), Adv. Exp.Med. Biol., 6, 331-338.
[Keung 1996] Keung, W.M. Isolation and characterization of three alcohol dehydrogenase isozymes from Syrian golden hamster (1996), Alcohol. Clin. Exp. Res., 20, 213-220.
[Yin 1990] Yin, S.J.; Wang, M.F.; Liao, C.S.; Chen, C.M.; Wu, C.W. Identification of a human stomach alcohol dehydrogenase with distinctive kinetic properties (1990), Biochem. Int., 22, 829-835.
[Osterman 1993] Osterman, J.C.; Chiang, Y.; Markwell, J. Characterization of mutation-induced changes in the maize (Zea mays L.) ADH1-1S1108 alcohol dehydrogenase (1993), Biochem. Genet., 31, 497-506.
[Hensgens 1993] Hensgens, C.M.H.; Vonck, J.; van Beeumen, J.; Bruggen, E.F.J.; Hansen, T.A. Purification and characterization of an oxygen-labile, NAD-dependent alcohol dehydrogenase from Desulfovibrio gigas (1993), J. Bacteriol., 175, 2859-2863.
[Persson 1993] Persson, B.; Bergman, T.; Keung, W.M.; Waldenstroem, U.; Holmquist, B.; Vallee, B.L.; Joernvall, H. Basic features of class-I alcohol dehydrogenase variable and constant segments coordinated by inter-class and intra-class variabvility. Conclusions from characterization of the alligator enzyme (1993), Eur. J. Biochem., 216, 49-56.
[Hadizadeh 2004] Hadizadeh, M.; Keyhani, E. Detection and kinetic properties of alcohol dehydrogenase in dormant corm of Crocus sativus L (2004), Acta Hortic., 650, 127-139.
[Hildebrandt 2002] Hildebrandt, P.; Musidlowska, A.; Bornscheuer, U.T.; Altenbuchner, J. Cloning, functional expression and biochemical characterization of a stereoselective alcohol dehydrogenase from Pseudomonas fluorescens DSM50106 (2002), Appl. Microbiol. Biotechnol., 59, 483-487.
[Martras 2004a] Martras, S.; Alvarez, R.; Gallego, O.; Dominguez, M.; de Lera, A.R.; Farres, J.; Pares, X. Kinetics of human alcohol dehydrogenase with ring-oxidized retinoids: effect of Tween 80 (2004), Arch. Biochem. Biophys., 430, 210-217.
[Stroemberg 2004] Stroemberg, P.; Svensson, S.; Berst, K.B.; Plapp, B.V.; Höög, J.O. Enzymatic mechanism of low-activity mouse alcohol dehydrogenase 2 (2004), Biochemistry, 43, 1323-1328.
[LeBrun 2004] LeBrun, L.A.; Park, D.H.; Ramaswamy, S.; Plapp, B.V. Participation of histidine-51 in catalysis by horse liver alcohol dehydrogenase (2004), Biochemistry, 43, 3014-3026.
[Chinnawirotpisan 2003] Chinnawirotpisan, P.; Matsushita, K.; Toyama, H.; Adachi, O.; Limtong, S.; Theeragool, G. Purification and characterization of two NAD-dependent alcohol dehydrogenases (ADHs) induced in the quinoprotein ADH-deficient mutant of Acetobacter pasteurianus SKU1108 (2003), Biosci. Biotechnol. Biochem., 67, 958-965.
[Kosjek 2004] Kosjek, B.; Stampfer, W.; Pogorevc, M.; Goessler, W.; Faber, K.; Kroutil, W. Purification and characterization of a chemotolerant alcohol dehydrogenase applicable to coupled redox reactions (2004), Biotechnol. Bioeng., 86, 55-62.
[Fontaine 2002] Fontaine, F.R.; Dunlop, R.A.; Petersen, D.R.; Burcham, P.C. Oxidative bioactivation of crotyl alcohol to the toxic endogenous aldehyde crotonaldehyde: association of protein carbonylation with toxicity in mouse hepatocytes (2002), Chem. Res. Toxicol., 15, 1051-1058.
[Martras 2004b] Martras, S.; Alvarez, R.; Martinez, S.E.; Torres, D.; Gallego, O.; Duester, G.; Farres, J.; de Lera, A.R.; Pares, X. The specificity of alcohol dehydrogenase with cis-retinoids. Activity with 11-cis-retinol and localization in retina (2004), Eur. J. Biochem., 271, 1660-1670.
[Leskovac 2002] Leskovac, V.; Trivic, S.; Pericin, D. The three zinc-containing alcohol dehydrogenases from bakers' yeast, Saccharomyces cerevisiae (2002), FEMS Yeast Res., 2, 481-494.
[Chou 2002] Chou, C.F.; Lai, C.L.; Chang, Y.C.; Duester, G.; Yin, S.J. Kinetic mechanism of human class IV alcohol dehydrogenase functioning as retinol dehydrogenase (2002), J. Biol. Chem., 277, 25209-25216.
[Inoue 2005] Inoue, K.; Makino, Y.; Itoh, N. Purification and characterization of a novel alcohol dehydrogenase from Leifsonia sp. strain S749: a promising biocatalyst for an asymmetric hydrogen transfer bioreduction (2005), Appl. Environ. Microbiol., 71, 3633-3641.
[Machielsen 2006] Machielsen, R.; Uria, A.R.; Kengen, S.W.; van der Oost, J. Production and characterization of a thermostable alcohol dehydrogenase that belongs to the aldo-keto reductase uperfamily (2006), Appl. Environ. Microbiol., 72, 233-238.
[Kazuoka 2007] Kazuoka, T.; Oikawa, T.; Muraoka, I.; Kuroda, S.; Soda, K. A cold-active and thermostable alcohol dehydrogenase of a psychrotorelant from Antarctic seawater, Flavobacterium frigidimaris KUC-1 (2007), Extremophiles, 11, 257-267.
[Koutsompogeras 2006] Koutsompogeras, P.; Kyriacou, A.; Zabetakis, I. Characterizing NAD-dependent alcohol dehydrogenase enzymes of Methylobacterium extorquens and strawberry (Fragaria x ananassa cv. Elsanta) (2006), J. Agric. Food Chem., 54, 235-242.
[Hirano 2005] Hirano, J.; Miyamoto, K.; Ohta, H. Purification and characterization of the alcohol dehydrogenase with a broad substrate specificity originated from 2-phenylethanol-assimilating Brevibacterium sp. KU 1309 (2005), J. Biosci. Bioeng., 100, 318-322.
[Manriquez 2006] Manriquez, D.; El-Sharkawy, I.; Flores, F.B.; El-Yahyaoui, F.; Regad, F.; Bouzayen, M.; Latche, A.; Pech, J.C. Two highly divergent alcohol dehydrogenases of melon exhibit fruit ripening-specific expression and distinct biochemical characteristics (2006), Plant Mol. Biol., 61, 675-685.
[Raia 1996] Raia, C.A.; Caruso, C.; Marino, M.; Vespa, N.; Rossi, M. Activation of Sulfolobus solfataricus alcohol dehydrogenase by modification of cysteine residue 38 with iodoacetic acid (1996), Biochemistry, 35, 638-647.
[Giordano 1999] Giordano, A.; Cannio, R.; La Cara, F.; Bartolucci, S.; Rossi, M.; Raia, C.A. Asn249Tyr substitution at the coenzyme binding domain activates Sulfolobus solfataricus alcohol dehydrogenase and increases its thermal stability. (1999), Biochemistry, 38, 3043-3054.
[Trincone 1990] Trincone, A.; Lama, L.; Rella, R.; D'Auria, S.; Raia, C.A.; Nicolaus, B. Determination of hydride transfer stereospecificity of NADH-dependent alcohol-aldehyde/ketone oxidoreductase from Sulfolobus solfataricus (1990), Biochim. Biophys. Acta, 1041, 94-96.
[Tasaki 2006] Tasaki, Y.; Yoshikawa, H.; Tamura, H. Isolation and characterization of an alcohol dehydrogenase gene from the octylphenol polyethoxylate degrader Pseudomonas putida S-5 (2006), Biosci. Biotechnol. Biochem., 70, 1855-1863.
[Cannio 1999] Cannio, R.; Fiorentino, G.; Rossi, M.; Bartolucci, S. The alcohol dehydrogenase gene: distribution among Sulfolobales and regulation in Sulfolobus solfataricus (1999), FEMS Microbiol. Lett., 170, 31-39.
[Cannio 1996] Cannio, R.; Fiorentino, G.; Carpinelli, P.; Rossi, M.; Bartolucci, S. Cloning and overexpression in Escherichia coli of the genes encoding NAD-dependent alcohol dehydrogenase from two Sulfolobus species (1996), J. Bacteriol., 178, 301-305.
[Chong 2007] Chong, P.K.; Burja, A.M.; Radianingtyas, H.; Fazeli, A.; Wright, P.C. Proteome and transcriptional analysis of ethanol-grown Sulfolobus solfataricus P2 reveals ADH2, a potential alcohol dehydrogenase (2007), J. Proteome Res., 6, 3985-3994.
[Raia 2001] Raia, C.A.; Giordano, A.; Rossi, M. Alcohol dehydrogenase from Sulfolobus solfataricus (2001), Methods Enzymol., 331, 176-195.
[Ammendola 1995] Ammendola, S.; Raucci, G.; Incani, O.; Mele, A.; Tramontano, A.; Wallace, A. Replacing the glutamate ligand in the structural zinc site of Sulfolobus solfataricus alcohol dehydrogenase with a cysteine decreases thermostability. (1995), Protein Eng., 8, 31-37.
[Nie 2007] Nie, Y.; Xu, Y.; Mu, X.Q.; Wang, H.Y.; Yang, M.; Xiao, R. Purification, characterization, gene cloning, and expression of a novel alcohol dehydrogenase with anti-prelog stereospecificity from Candida parapsilosis (2007), Appl. Environ. Microbiol., 73, 3759-3764.
[Pennacchio 2008] Pennacchio, A.; Pucci, B.; Secundo, F.; La Cara, F.; Rossi, M.; Raia, C.A. Purification and characterization of a novel recombinant highly enantioselective short-chain NAD(H)-dependent alcohol dehydrogenase from Thermus thermophilus (2008), Appl. Environ. Microbiol., 74, 3949-3958.
[Jelski 2008a] Jelski, W.; Zalewski, B.; Szmitkowski, M. The activity of class I, II, III, and IV alcohol dehydrogenase (ADH) isoenzymes and aldehyde dehydrogenase (ALDH) in liver cancer (2008), Digest. Dis. Sci., 53, 2550-2555.
[Yamada-Onodera 2007] Yamada-Onodera, K.; Fukui, M.; Tani, Y. Purification and characterization of alcohol dehydrogenase reducing N-benzyl-3-pyrrolidinone from Geotrichum capitatum (2007), J. Biosci. Bioeng., 103, 174-178.
[Kizaki 2008] Kizaki, N.; Yasohara, Y.; Nagashima, N.; Hasegawa, J. Characterization of novel alcohol dehydrogenase of Devosia riboflavina involved in stereoselective reduction of 3-pyrrolidinone derivatives (2008), J. Mol. Catal. B, 51, 73-80.
[Hoellrigl 2008] Hoellrigl, V.; Hollmann, F.; Kleeb, A.C.; Buehler, K.; Schmid, A. TADH, the thermostable alcohol dehydrogenase from Thermus sp. ATN1: a versatile new biocatalyst for organic synthesis (2008), Appl. Microbiol. Biotechnol., 81, 263-273.
[Pal 2009] Pal, S.; Park, D.H.; Plapp, B.V. Activity of yeast alcohol dehydrogenases on benzyl alcohols and benzaldehydes: characterization of ADH1 from Saccharomyces carlsbergensis and transition state analysis (2009), Chem. Biol. Interact., 178, 16-23.
[Cea 2009] Cea, G.; Wilson, L.; Bolivar, J.; Markovits, A.; Illanes, A. Effect of chain length on the activity of free and immobilized alcohol dehydrogenase towards aliphatic alcohols (2009), Enzyme Microb. Technol., 44, 135-138.
[Barzegar 2009] Barzegar, A.; Moosavi-Movahedi, A.; Pedersen, J.; Miroliaei, M. Comparative thermostability of mesophilic and thermophilic alcohol dehydrogenases: Stability-determining roles of proline residues and loop conformations (2009), Enzyme Microb. Technol., 45, 73-79.
[Pennacchio 2009] Pennacchio, A.; Esposito, L.; Zagari, A.; Rossi, M.; Raia, C.A. Role of Tryptophan 95 in substrate specificity and structural stability of Sulfolobus solfataricus alcohol dehydrogenase (2009), Extremophiles, 13, 751-761.
[Yanai 2009] Yanai, H.; Doi, K.; Ohshima, T. Sulfolobus tokodaii ST0053 produces a novel thermostable, NAD-dependent medium-chain alcohol dehydrogenase (2009), Appl. Environ. Microbiol., 75, 1758-1763.
[Pennacchio 2013a] Pennacchio, A.; Sannino, V.; Sorrentino, G.; Rossi, M.; Raia, C.A.; Esposito, L. Biochemical and structural characterization of recombinant short-chain NAD(H)-dependent dehydrogenase/reductase from Sulfolobus acidocaldarius highly enantioselective on diaryl diketone benzil (2013), Appl. Microbiol. Biotechnol., 97, 3949-3964.
[Kawano 2011] Kawano, S.; Yano, M.; Hasegawa, J.; Yasohara, Y. Purification and characterization of an NADH-dependent alcohol dehydrogenase from Candida maris for the synthesis of optically active 1-(pyridyl)ethanol derivatives (2011), Biosci. Biotechnol. Biochem., 75, 1055-1060.
[Zhou 2013] Zhou, S.; Zhang, S.C.; Lai, D.Y.; Zhang, S.L.; Chen, Z.M. Biocatalytic characterization of a short-chain alcohol dehydrogenase with broad substrate specificity from thermophilic Carboxydothermus hydrogenoformans (2013), Biotechnol. Lett., 35, 359-365.
[Giersberg 2012] Giersberg, M.; Degelmann, A.; Bode, R.; Piontek, M.; Kunze, G. Production of a thermostable alcohol dehydrogenase from Rhodococcus ruber in three different yeast species using the Xplor2 transformation/expression platform (2012), J. Ind. Microbiol. Biotechnol., 39, 1385-1396.
[Timpson 2012] Timpson, L.M.; Liliensiek, A.K.; Alsafadi, D.; Cassidy, J.; Sharkeym M.A.; Liddell, S.; Allers, T.; Paradisi, F. A comparison of two novel alcohol dehydrogenase enzymes (ADH1 and ADH2) from the extreme halophile Haloferax volcanii (2012), Appl. Microbiol. Biotechnol., 97, 195-203.
[Hirakawa 2004] Hirakawa, H.; Kamiya, N.; Kawarabayashi, Y.; Nagamune, T. Properties of an alcohol dehydrogenase from the hyperthermophilic archaeon Aeropyrum pernix K1 (2004), J. Biosci. Bioeng., 97, 202-206.
[Ying 2014] Ying, X.; Wang, Y.; Xiong, B.; Wu, T.; Xie, L.; Yu, M.; Wang, Z. Characterization of an allylic/benzyl alcohol dehydrogenase from Yokenella sp. strain WZY002, an organism potentially useful for the synthesis of alpha,beta-unsaturated alcohols from allylic aldehydes and ketones (2014), Appl. Environ. Microbiol., 80, 2399-2409.
[Kirmair 2015] Kirmair, L.; Seiler, D.L.; Skerra, A. Stability engineering of the Geobacillus stearothermophilus alcohol dehydrogenase and application for the synthesis of a polyamide 12 precursor (2015), Appl. Microbiol. Biotechnol., 99, 10501-10513.
[Guagliardi 1996] Guagliardi, A.; Martino, M.; Iaccarino, I.; De Rosa, M.; Rossi, M.; Bartolucci, S. Purification and characterization of the alcohol dehydrogenase from a novel strain of Bacillus stearothermophilus growing at 70°C (1996), Int. J. Biochem. Cell Biol., 28, 239-246.
[Meadows 2014] Meadows, C.W.; Tsang, J.E.; Klinman, J.P. Picosecond-resolved fluorescence studies of substrate and cofactor-binding domain mutants in a thermophilic alcohol dehydrogenase uncover an extended network of communication (2014), J. Am. Chem. Soc., 136, 14821-14833.
[Nagel 2013] Nagel, Z.D.; Cun, S.; Klinman, J.P. Identification of a long-range protein network that modulates active site dynamics in extremophilic alcohol dehydrogenases (2013), J. Biol. Chem., 288, 14087-14097.
[Takeda 2014] Takeda, M.; Anamizu, S.; Motomatsu, S.; Chen, X.; Thapa Chhetri, R. Identification and characterization of a mycobacterial NAD+-dependent alcohol dehydrogenase with superior reduction of diacetyl to (S)-acetoin (2014), Biosci. Biotechnol. Biochem., 78, 1879-1886.
[Hong 2015] Hong, S.H.; Ngo, H.P.; Kang, L.W.; Oh, D.K. Characterization of alcohol dehydrogenase from Kangiella koreensis and its application to production of all-trans-retinol (2015), Biotechnol. Lett., 37, 849-856.
[Malver 2014] Malver, O.; Sebastian, M.J.; Oppenheimer, N.J. Alteration in substrate specificity of horse liver alcohol dehydrogenase by an acyclic nicotinamide analog of NAD(+) (2014), DNA Repair, 23, 95-100.
[Cheng 2013] Cheng, F.; Hu, T.; An, Y.; Huang, J.; Xu, Y. Purification and enzymatic characterization of alcohol dehydrogenase from Arabidopsis thaliana (2013), Protein Expr. Purif., 90, 74-77.
[Wang 2017] Wang, H.; Xiao, D.; Zhou, C.; Wang, L.; Wu, L.; Lu, Y.; Xiang, Q.; Zhao, K.; Li, X.; Ma, M. YLL056C from Saccharomyces cerevisiae encodes a novel protein with aldehyde reductase activity (2017), Appl. Microbiol. Biotechnol., 101, 4507-4520.
[Shah 2018] Shah, S.; Agera, R.; Sharma, P.; Sunder, A.; Bajwa, H.; James, H.; Gaikaiwari, R.; Wangikar, P. Development of biotransformation process for asymmetric reduction with novel anti-Prelog NADH-dependent alcohol dehydrogenases (2018), Process Biochem., 70, 71-78 .
[Ouyang 2021] Ouyang, Y.; Li, Q.; Kuang, X.; Wang, H.; Wu, J.; Ayepa, E.; Chen, H.; Abrha, G.; Zhang, Z.; Li, X.; Ma, M. YMR152W from Saccharomyces cerevisiae encoding a novel aldehyde reductase for detoxification of aldehydes derived from lignocellulosic biomass (2021), J. Biosci. Bioeng., 131, 39-46 .
[Liu 2009] Liu, X.; Dong, Y.; Zhang, J.; Zhang, A.; Wang, L.; Feng, L. Two novel metal-independent long-chain alkyl alcohol dehydrogenases from Geobacillus thermodenitrificans NG80-2 (2009), Microbiology, 155, 2078-2085 .